Relations of Homo sapiens MBD6 in Comparative Toxicogenomics Database, through Pathway Commons

MBD6 is affected by 2-methylcholine [PMID 21179406]; FR900359 [PMID 37730182]; N(alpha)-methyl-L-tryptophan [PMID 31054353]; Resveratrol [PMID 23557933]; Zinc deficiency [PMID 18593933]; all-trans-retinoic acid [PMID 33167477]; aristolochic acid A [PMID 33212167]; arsenite(3-) [PMID 22959463]; benzo[a]pyrene [PMID 27901495]; butanal [PMID 26079696]; cadmium atom [PMID 35301059, 37325564]; caffeine [PMID 35688186]; dicrotophos [PMID 28302478]; disodium selenite [PMID 18175754]; doxorubicin [PMID 29803840]; ethyl methanesulfonate [PMID 23649840]; formaldehyde [PMID 23649840]; gold molecular entity [PMID 34973136]; hydralazine [PMID 17183730]; methyl methanesulfonate [PMID 23649840]; ozone [PMID 35430440]; quercetin [PMID 21632981]; sunitinib [PMID 31533062]; thapsigargin [PMID 22378314]; urethane [PMID 28818685].
MBD6 is affected by valproic acid [PMID 17183730, 17292431, 25979313].